Relations of Homo sapiens PGRMC2 in Comparative Toxicogenomics Database, through Pathway Commons
This database curates links between chemicals and genes. Its gene-to-gene pairs are inferred by rule, often only because both genes are linked to the same chemical, so the cited papers may not show a direct effect.

PGRMC2 has its expression controlled by NOG [PMID 27188386].
PGRMC2 has its state changed by OGA.
PGRMC2 is affected by 17beta-estradiol [PMID 20823114, 22574217]; 2,2',4,4'-Tetrabromodiphenyl ether [PMID 31675489]; 2,4-dibromophenyl 2,4,6-tribromophenyl ether [PMID 31675489]; 3,3',5,5'-tetrabromobisphenol A [PMID 31675489]; 4,4'-sulfonyldiphenol [PMID 34186270]; Arsenic [PMID 36861143]; Bisphenol B [PMID 34186270]; CGP 52608 [PMID 28238834]; Enterolactone [PMID 19167446]; FR900359 [PMID 37730182]; N(alpha)-methyl-L-tryptophan [PMID 31054353]; aflatoxin B1 [PMID 27153756]; all-trans-retinoic acid [PMID 33167477]; benzo[a]pyrene [PMID 27901495]; bisphenol A [PMID 31675489, 34186270, 37567409]; bisphenol F [PMID 34186270]; bleomycin A5 [PMID 21040473]; bucladesine [PMID 20823114]; cadmium atom [PMID 24376830]; caffeine [PMID 35688186]; cisplatin [PMID 21858171, 27392435]; copper(II) sulfate [PMID 19549813]; coumestrol [PMID 19167446]; cyclosporin A [PMID 25562108, 27989131]; decabromodiphenyl ether [PMID 31675489].
PGRMC2 is affected by dexamethasone [PMID 25047013]; dorsomorphin [PMID 27188386]; doxorubicin [PMID 29803840]; enzyme inhibitor [PMID 23301498]; folic acid [PMID 17320366]; ivermectin [PMID 32959892]; medroxyprogesterone acetate [PMID 20823114]; ozone [PMID 35430440]; piroxicam [PMID 21858171]; resorcinol [PMID 22623647]; sunitinib [PMID 31533062]; trichostatin A [PMID 26272509, 27188386]; urethane [PMID 28818685]; valproic acid [PMID 17963808, 23179753, 25979313, 29154799].
PGRMC2 is in a complex with RORA.